Enzyme: dehydrogluconate dehydrogenase
EC 1.1.99.4
Class: Oxidoreductases > Acting on the CH-OH group of donors > With unknown physiological acceptors
Systematic name: 2-dehydro-D-gluconate:acceptor 2-oxidoreductase
Also called: ketogluconate dehydrogenase; alpha-ketogluconate dehydrogenase; 2-keto-D-gluconate dehydrogenase; 2-oxogluconate dehydrogenase

[Reaction]
  2-dehydro-D-gluconate + acceptor = 2,5-didehydro-D-gluconate + reduced acceptor

[Reactions in KEGG]
  2-Keto-D-gluconic acid + Acceptor <=> 2,5-Didehydro-D-gluconate + Reduced acceptor (R07153)

[Substrates]
  2-dehydro-D-gluconate; acceptor

[Products]
  2,5-didehydro-D-gluconate; reduced acceptor

[Comment]
  A flavoprotein.

[History]
  EC 1.1.99.4 created 1961, modified 1989

[References]
  DATTA AG and KATZNELSON H. The oxidation of 2-ketogluconate by a partially purified enzyme from Acetobactor melanogenum. Arch Biochem Biophys 65:576-8 (1956) PMID:13395514
  Shinagawa et al. 2-Keto-D-gluconate dehydrogenase from Gluconobacter melanogenus, membrane-bound. Methods Enzymol 89:194-198 (1982)
